Reaction: NADH + 3,4-dihydroxybenzoate + 2 H(+) = 3,4-dihydroxybenzaldehyde + NAD(+) + H2O
Mass and charge balanced.
Compounds:
- NADH (MNXM10; chebi:57945), C21H27N7O14P2, charge -2, SMILES NC(=O)C1=CN([C@@H]2O[C@H](COP(=O)([O-])OP(=O)([O-])OC[C@H]3O[C@@H](N4C=NC5=C4N=CN=C5N)[C@H](O)[C@@H]3O)[C@@H](O)[C@H]2O)C=CC1
- 3,4-dihydroxybenzoate (MNXM1137687; chebi:36241), C7H5O4, charge -1, SMILES O=C([O-])C1=CC(O)=C(O)C=C1
- H(+) (MNXM1; mnx:PROTON), H, charge 1, SMILES [H+]
- 3,4-dihydroxybenzaldehyde (MNXM2779; chebi:50205), C7H6O3, charge 0, SMILES O=CC1=CC=C(O)C(O)=C1
- NAD(+) (MNXM8; chebi:57540), C21H26N7O14P2, charge -1, SMILES NC(=O)C1=CC=C[N+]([C@@H]2O[C@H](COP(=O)([O-])OP(=O)([O-])OC[C@H]3O[C@@H](N4C=NC5=C4N=CN=C5N)[C@H](O)[C@@H]3O)[C@@H](O)[C@H]2O)=C1
- H2O (WATER; mnx:WATER), H2O, charge 0, SMILES [H]O[H]

The same reaction in each source database:
- BiGG: 2 H+ + Nicotinamide adenine dinucleotide - reduced + 3,4-Dihydroxybenzoate = H2O H2O + Nicotinamide adenine dinucleotide + 3,4-dihydroxybenzaldehyde
- Rhea: 3,4-dihydroxybenzaldehyde + NAD(+) + H2O = 3,4-dihydroxybenzoate + NADH + 2 H(+)
- ModelSEED: H2O + NAD + Protocatechualdehyde = NADH + 2 H+ + Protocatechuate

Names: Vanillin NAD oxidoreductase 34dhbald; Vanillin: NAD oxidoreductase (34dhbald); VNDH-3; vanillin dehydrogenase
EC numbers: 1.2.1.67 (vanillin dehydrogenase)
Source identifiers: BiGG VNDH_3, Rhea 36311, ModelSEED rxn12681
MetaNetX MNXR195379
